Organism: Mus musculus

Ligands in cell-cell communication lists:
Slc17a6+Gls: listed by CellChatDB v2; Glutamate signalling; non-protein signaling; PMID 24155668, 31776169, 32594024
Slc17a6+Gls2: listed by CellChatDB v2; Glutamate signalling; non-protein signaling; PMID 24155668, 31776169, 32594024
Slc17a7+Gls: listed by CellChatDB v2; Glutamate signalling; non-protein signaling; PMID 24155668, 31776169, 32594024
Slc17a7+Gls2: listed by CellChatDB v2; Glutamate signalling; non-protein signaling; PMID 24155668, 31776169, 32594024
Slc17a8+Gls: listed by CellChatDB v2; Glutamate signalling; non-protein signaling; PMID 24155668, 31776169, 32594024
Slc17a8+Gls2: listed by CellChatDB v2; Glutamate signalling; non-protein signaling; PMID 24155668, 31776169, 32594024
Slc1a1+Gls: listed by CellChatDB v2; Glutamate signalling; non-protein signaling; PMID 24155668, 31776169, 32594024
Slc1a1+Gls2: listed by CellChatDB v2; Glutamate signalling; non-protein signaling; PMID 24155668, 31776169, 32594024
Slc1a2+Gls: listed by CellChatDB v2; Glutamate signalling; non-protein signaling; PMID 24155668, 31776169, 32594024
Slc1a2+Gls2: listed by CellChatDB v2; Glutamate signalling; non-protein signaling; PMID 24155668, 31776169, 32594024
Slc1a3+Gls: listed by CellChatDB v2; Glutamate signalling; non-protein signaling; PMID 24155668, 31776169, 32594024
Slc1a3+Gls2: listed by CellChatDB v2; Glutamate signalling; non-protein signaling; PMID 24155668, 31776169, 32594024
Slc1a6+Gls: listed by CellChatDB v2; Glutamate signalling; non-protein signaling; PMID 24155668, 31776169, 32594024
Slc1a6+Gls2: listed by CellChatDB v2; Glutamate signalling; non-protein signaling; PMID 24155668, 31776169, 32594024
Slc1a7+Gls: listed by CellChatDB v2; Glutamate signalling; non-protein signaling; PMID 24155668, 31776169, 32594024
Slc1a7+Gls2: listed by CellChatDB v2; Glutamate signalling; non-protein signaling; PMID 24155668, 31776169, 32594024

Receptor: Grin1+Grin2c